CYREN (Homo sapiens): relations recorded in Comparative Toxicogenomics Database

CYREN is affected by (-)-epigallocatechin 3-gallate [PMID 22079256]; Resveratrol [PMID 23557933]; aflatoxin B1 [PMID 30157460]; benzo[a]pyrene [PMID 27901495]; benzo[a]pyrene diol epoxide I [PMID 20382639]; bisphenol A [PMID 31601247]; copper(II) sulfate [PMID 19549813]; coumestrol [PMID 19167446]; cyclosporin A [PMID 25562108]; entinostat [PMID 26272509]; etoposide [PMID 24610814]; fulvestrant [PMID 31601247]; iron dichloride [PMID 35984750]; lead(0) [PMID 28903495, 31636367]; methyl methanesulfonate [PMID 23649840]; methylmercury chloride [PMID 28001369]; panobinostat [PMID 26272509]; paracetamol [PMID 21420995]; phenylmercury acetate [PMID 26272509]; potassium chromate [PMID 22079256]; silicon dioxide [PMID 25351596]; torcetrapib [PMID 23228038]; urethane [PMID 28818685]; valproic acid [PMID 23179753, 28001369].